Organism: Homo sapiens
Location: Membrane; Multi-pass membrane protein
General function: Involved in neurotransmitter:sodium symporter activity
Specific function: Functions as a sodium-dependent neutral amino acid transporter. Exhibits preference for the branched-chain amino acids, particularly leucine, valine and isoleucine and methionine. Mediates the saturable, pH-sensitive and electrogenic cotransport of proline and sodium ions with a stoichiometry of 1:1. May have a role as transporter for neurotransmitter precursors into neurons. In contrast to other members of the neurotransmitter transporter family, does not appear to be chloride-dependent.
Domains: SNF (PF00209)

Associated metabolites
Sodium

Gene Ontology
Biological process: proline transport; leucine transport; transmembrane transport
Cellular component: plasma membrane; integral to plasma membrane; integral to membrane
Component: cell part; integral to plasma membrane; integral to membrane; intrinsic to membrane; membrane part; membrane
Function: neurotransmitter:sodium symporter activity; neurotransmitter transporter activity; transmembrane transporter activity; transporter activity
Molecular function: neurotransmitter:sodium symporter activity; neurotransmitter transporter activity; proline:sodium symporter activity
Process: neurotransmitter transport; transport; establishment of localization

References
PMID 14702039, PMID 15489334, PMID 18691976, PMID 19413330, PMID 11112352

Protein: Sodium-dependent neutral amino acid transporter B(0)AT2 (gene SLC6A15, UniProt Q9H2J7, HMDBP09073, locus 12q21.3); also called Orphan transporter v7-3, Solute carrier family 6 member 15, Sodium- and chloride-dependent neurotransmitter transporter NTT73, Sodium-coupled branched-chain amino-acid transporter 1, Transporter v7-3